Reaction: UDP-glucose:vomilenine 21-O-beta-D-glucosyltransferase
KEGG reaction R05882

## Equation
UDP-glucose + Vomilenine <=> UDP + Raucaffricine

## Compounds
- UDP (C00015, C9H14N2O12P2)
- UDP-glucose (C00029, C15H24N2O17P2)
- Vomilenine (C01761, C21H22N2O3)
- Raucaffricine (C02074, C27H32N2O8)

## Substrate-product pairs
- UDP / UDP-glucose (RC00005)
- Vomilenine / Raucaffricine (RC00049)

## Pathways
- Indole alkaloid biosynthesis (map00901)
- Biosynthesis of secondary metabolites (map01110)

## Enzymes
- vomilenine glucosyltransferase (EC 2.4.1.219)

## Orthologs
- raucaffricine beta-D-glucosidase / vomilenine glucosyltransferase (RG, K12695)

## Cross-references
- RHEA: 19388
